Apotransferrin (cpd12769) in ModelSEED biochemistry

KEGG C05780; BiGG apotfen

Formed in:
- Transferrin[Fe(II)]2 <=> Fe + Apotransferrin (rxn06599)
- Transferrin[Fe(II)]2 <=> Fe+2 + Apotransferrin (rxn35393)
- Transferrin[Fe(II)]2 <=> 2 Fe+2 + Apotransferrin (rxn39446)
- Transferrin[Fe(III)]2 <=> 2 Fe+3 + Apotransferrin (rxn39447)